limulus clotting enzyme
KEGG ortholog K20753
EC: 3.4.21.86

[Functional classification]
KEGG Orthology (KO) > Brite Hierarchies > Protein families: metabolism > Peptidases and inhibitors
Enzymes > 3. Hydrolases > 3.4  Acting on peptide bonds (peptidases) > 3.4.21  Serine endopeptidases > 3.4.21.86  limulus clotting enzyme
Peptidases and inhibitors > Serine peptidases > Family S1: chymotrypsin family

[References]
Muta T et al. Proclotting enzyme from horseshoe crab hemocytes. cDNA cloning, disulfide locations, and subcellular localization. J Biol Chem 265:22426-33 (1990) PMID:2266134
